IGFBP3: pathway-derived functional interactions
Reactome functional interaction network. Organism: Homo sapiens.

IGFBP3 acts on and is acted on by [activation, catalysis, same complex, shared input] FAM20C.
IGFBP3 is acted on by [activation] FAM20A.
IGFBP3 is acted on by [catalysis] CTSG, F2, KLK3, MMP1, MMP2, PLG.
IGFBP3 is acted on by [expression control] CTCF, FLI1, RAD21, SP1, SP3, TFAP2A, TP53.
IGFBP3 is functionally linked, without direction, to [same complex, shared input] IGF1, IGF2, IGFALS, TMEM219.